KCNH2 (Homo sapiens): relations recorded in HumanCyc
These relations were computed from reaction records, so a cited paper may support only one of the underlying steps.

KCNH2 catalyses a step that follows the step catalysed by ATP1A1 [PMID 2430951, 2477373, 2559024, 2838329, 8798450, 8918259 and 64 more]; ATP1A2 [PMID 2430951, 2477373, 2559024, 2838329, 8798450, 8918259 and 64 more]; ATP1A3 [PMID 2430951, 2477373, 2559024, 2838329, 8798450, 8918259 and 64 more]; ATP1A4 [PMID 2430951, 2477373, 2559024, 2838329, 8798450, 8918259 and 64 more]; ATP1B1 [PMID 2430951, 2477373, 2559024, 2838329, 8798450, 8918259 and 64 more]; ATP1B2 [PMID 2430951, 2477373, 2559024, 2838329, 8798450, 8918259 and 64 more]; ATP1B3 [PMID 2430951, 2477373, 2559024, 2838329, 8798450, 8918259 and 64 more]; FXYD2 [PMID 2430951, 2477373, 2559024, 2838329, 8798450, 8918259 and 64 more]; NKAIN1; NKAIN2; NKAIN3; NKAIN4.
KCNH2 catalyses a step that precedes the step catalysed by ATP1A1 [PMID 2430951, 2477373, 2559024, 2838329, 8798450, 8918259 and 64 more]; ATP1A2 [PMID 2430951, 2477373, 2559024, 2838329, 8798450, 8918259 and 64 more]; ATP1A3 [PMID 2430951, 2477373, 2559024, 2838329, 8798450, 8918259 and 64 more]; ATP1A4 [PMID 2430951, 2477373, 2559024, 2838329, 8798450, 8918259 and 64 more]; ATP1B1 [PMID 2430951, 2477373, 2559024, 2838329, 8798450, 8918259 and 64 more]; ATP1B2 [PMID 2430951, 2477373, 2559024, 2838329, 8798450, 8918259 and 64 more]; ATP1B3 [PMID 2430951, 2477373, 2559024, 2838329, 8798450, 8918259 and 64 more]; FXYD2 [PMID 2430951, 2477373, 2559024, 2838329, 8798450, 8918259 and 64 more]; NKAIN1; NKAIN2; NKAIN3; NKAIN4.
KCNH2 controls transport of the chemical potassium(1+) [PMID 9023774, 9230439, 9452476, 9831708, 10025409, 10219239 and 51 more].